Participants:
- yaequinolone E: CHEBI:193077; formula C22H23NO5, charge 0; SMILES C=C(C)/C=C/c1ccc2c(c1O)[C@](O)(c1ccc(OC)cc1)[C@@H](OC)C(=O)N2
- dimethylallyl diphosphate [prenyl diphosphate(3−)]: CHEBI:57623; formula C5H9O7P2, charge -3; SMILES CC(C)=CCOP(=O)([O-])OP(=O)([O-])[O-]
- H2O [water]: CHEBI:15377; formula H2O, charge 0; SMILES O
- [(1'E)-3'-hydroxy-3',7'-dimethylocta-1',6'-dien-1'-yl]-quinolinone B: CHEBI:193078; formula C27H33NO6, charge 0; SMILES COc1ccc([C@@]2(O)c3c(ccc(/C=C/C(C)(O)CCC=C(C)C)c3O)NC(=O)[C@@H]2OC)cc1
- diphosphate [diphosphate(3−)]: CHEBI:33019; formula HO7P2, charge -3; SMILES O=P([O-])([O-])OP(=O)([O-])O
Reaction SMILES (left to right): C=C(C)/C=C/C1=C(O)C2=C(C=C1)NC(=O)[C@H](OC)[C@@]2(O)C1=CC=C(OC)C=C1.CC(C)=CCOP(=O)([O-])OP(=O)([O-])[O-].[H]O[H]>>COC1=CC=C([C@@]2(O)C3=C(C=CC(/C=C/C(C)(O)CCC=C(C)C)=C3O)NC(=O)[C@@H]2OC)C=C1.O=P([O-])([O-])OP(=O)([O-])O
Status: approved, chemically balanced.

Enzymes curated in Swiss-Prot (2 proteins, 2 organisms):
- Penicillium thymicola: penG, Prenyltransferase penG (A0A1B2CTB2; physiological direction left-to-right; experimental; PMID:25859931)
- Aspergillus nidulans (strain FGSC A4 / ATCC 38163 / CBS 112.46 / NRRL 194 / M139) (Emericella nidulans): asqH2, Prenyltransferase asqH2 (C8VJQ0; physiological direction left-to-right; by similarity)

Literature: PMID:25859931

These participants make up RHEA:74007: yaequinolone E + dimethylallyl diphosphate + H2O = [(1'E)-3'-hydroxy-3',7'-dimethylocta-1',6'-dien-1'-yl]-quinolinone B + diphosphate
Cross-references: MetaCyc RXN-23344
